Protoheme biosynthesis in Rhodobacter capsulatus (Rhodopseudomonas capsulata)

Class: Porphyrin-containing compound metabolism

Sub-pathway: protoheme from protoporphyrin-IX
Step 1 of 1: Ferrochelatase, gene hemH, UniProt Q59735, EC 4.98.1.1
  heme b + 2 H(+) = protoporphyrin IX + Fe(2+) [RHEA:22584]
  Location: Cytoplasm
  Function: Catalyzes the ferrous insertion into protoporphyrin IX.
  Evidence for the pathway: by sequence model
